Reaction: S-adenosyl-L-homocysteine + 31-O-demethyl-FK-506 + H(+) = S-adenosyl-L-methionine + 13,31-O-Didesmethyl-tacrolimus
Mass and charge balanced.
Compounds:
- S-adenosyl-L-homocysteine (MNXM1102167; chebi:57856), C14H20N6O5S, charge 0, SMILES NC1=NC=NC2=C1N=CN2[C@@H]1O[C@H](CSCC[C@H]([NH3+])C(=O)[O-])[C@@H](O)[C@H]1O
- 31-O-demethyl-FK-506 (MNXM14645; metacycM:CPD-10014), C43H67NO12, charge 0, SMILES C=CC[C@@H]1/C=C(\C)C[C@H](C)C[C@H](OC)[C@H]2O[C@@](O)(C(=O)C(=O)N3CCCC[C@H]3C(=O)O[C@H](/C(C)=C/C3CC[C@@H](O)[C@H](O)C3)[C@H](C)[C@@H](O)CC1=O)[C@H](C)C[C@@H]2OC
- H(+) (MNXM1; mnx:PROTON), H, charge 1, SMILES [H+]
- S-adenosyl-L-methionine (MNXM1363767; chebi:59789), C15H23N6O5S, charge 1, SMILES C[S+](CC[C@H]([NH3+])C(=O)[O-])C[C@H]1O[C@@H](N2C=NC3=C2N=CN=C3N)[C@H](O)[C@@H]1O
- 13,31-O-Didesmethyl-tacrolimus (MNXM744402; biggM:1331tacr), C42H65NO12, charge 0, SMILES C=CCC1C=C(C)CC(C)CC(OC)C(O)C2CC(C)C(O)(O2)C(=O)C(=O)N2CCCCC2C(=O)OC(C(C)=CC2CCC(O)C(O)C2)C(C)C(O)CC1=O

The same reaction in each source database:
- BiGG: S-Adenosyl-L-methionine + 13,31-O-Didesmethyl-tacrolimus = H+ + S-Adenosyl-L-homocysteine + 31-DMT or M-II, 31-O-desmethyl tacrolimus

Names: Demethylation of 31-O-desmethyl-tacrolimus to 13,31-O-Didesmethyl-tacrolimus in hepatocytes

Source identifiers: BiGG 1331TACRhr
MetaNetX MNXR153785
